One subsystem of Scott2024 - Genome-scale metabolic model of Clostridium luticellarii (BioModels MODEL2411260001), a genome-scale metabolic model of Clostridium luticellarii: 18 reactions and 26 genes.
The model assigns no subsystems; reactions are grouped by the KEGG pathway of their KEGG reaction, so a group may be only a fragment of its pathway.

- ATP + (R)-Glycerate → 3-Phospho-D-glycerate + ADP + H+ in the cytosol. Glycerate kinase (EC 2.7.1.31), encoded by CLJU_RS18905 [PRR85383.1].
- 3-Phospho-D-glycerate + NAD+ → 3-Phosphohydroxypyruvate + H+ + NADH in the cytosol. Phosphoglycerate dehydrogenase (EC 1.1.1.95), encoded by CLJU_RS00470 [PRR84887.1] or CLJU_RS01885 [PRR82779.1] or CLJU_RS05680 [PRR85058.1] or CLJU_RS05700 [PRR85054.1].
- 3-Phosphohydroxypyruvate + L-Glutamate → 2-Oxoglutarate + O-Phospho-L-serine in the cytosol. Phosphoserine transaminase (EC 2.6.1.52), encoded by CLJU_RS00465 [PRR84886.1].
- H2O + O-Phospho-L-serine → Phosphate + L-Serine in the cytosol. Phosphoserine phosphatase (L-serine) (EC 3.1.3.3), encoded by CLJU_RS04615 [PRR85223.1].
- L-Homocysteine + L-Serine → L-Cystathionine + H2O in the cytosol. Cystathionine beta synthase (EC 4.2.1.22), encoded by CLJU_RS11990 [PRR85296.1].
- C'-(3-Indolyl)-glycerol 3-phosphate + L-Serine → Glyceraldehyde 3-phosphate + H2O + L-Tryptophan in the cytosol. Tryptophan synthase (indoleglycerol phosphate) (EC 4.2.1.20), encoded by CLJU_RS07905 [PRR82485.1] and CLJU_RS07900 [PRR82484.1].
- L-Serine + 5,6,7,8-Tetrahydrofolate ⇌ Glycine + H2O + 5,10-Methylenetetrahydrofolate in the cytosol. Glycine hydroxymethyltransferase, reversible (EC 2.1.2.1), no gene assigned.
- Glycine + H+ + Lipoylprotein → S Aminomethyldihydrolipoylprotein + CO2 in the cytosol. Glycine-cleavage complex (EC 1.4.4.2), encoded by (CLJU_RS11890 [PRR85275.1] or CLJU_RS18485 [PRR86964.1]) and CLJU_RS11880 [PRR85273.1] and CLJU_RS11885 [PRR85274.1] and CLJU_RS18515 [PRR86970.1].
- S Aminomethyldihydrolipoylprotein + 5,6,7,8-Tetrahydrofolate → Dihydrolipolprotein + 5,10-Methylenetetrahydrofolate + Ammonium in the cytosol. Glycine cleavage complex (EC 2.1.2.10), encoded by CLJU_RS11895 [PRR85276.1].
- Dihydrolipolprotein + NAD+ → H+ + Lipoylprotein + NADH in the cytosol. Glycine-cleavage complex (EC 1.8.1.4), encoded by (CLJU_RS11890 [PRR85275.1] or CLJU_RS18485 [PRR86964.1]) and CLJU_RS11880 [PRR85273.1] and CLJU_RS11885 [PRR85274.1] and CLJU_RS18515 [PRR86970.1].
- L-Threonine ⇌ Acetaldehyde + Glycine in the cytosol. Threonine aldolase (EC 4.1.2.5, 4.1.2.48), encoded by PRR81373.1.
- D-Glycerate 2-phosphate ⇌ 3-Phospho-D-glycerate in the cytosol. Phosphoglycerate mutase (EC 5.4.2.1, 5.4.2.11, 5.4.2.12), encoded by CLJU_RS19260 [PRR84694.1].
- L-Homoserine + NADP+ ⇌ L-Aspartate 4-semialdehyde + H+ + NADPH in the cytosol. Homoserine dehydrogenase (NADPH) (EC 1.1.1.3), encoded by CLJU_RS03520 [PRR85744.1].
- L-Aspartate 4-semialdehyde + NADP+ + Phosphate ⇌ 4-Phospho-L-aspartate + H+ + NADPH in the cytosol. Aspartate-semialdehyde dehydrogenase (EC 1.2.1.11), encoded by CLJU_RS17045 [PRR86245.1].
- L-Aspartate + ATP ⇌ 4-Phospho-L-aspartate + ADP in the cytosol. Aspartate kinase (EC 2.7.2.4), encoded by PRR85376.1 or PRR83338.1.
- ATP + L-Homoserine → ADP + H+ + O-Phospho-L-homoserine in the cytosol. Homoserine kinase (EC 2.7.1.39), encoded by PRR85745.1.
- H2O + O-Phospho-L-homoserine → Phosphate + L-Threonine in the cytosol. Threonine synthase (EC 4.2.3.1), encoded by CLJU_RS16355 [PRR82054.1].
- L-Threonine → 2-Oxobutanoate + Ammonium in the cytosol. L-threonine deaminase (EC 4.3.1.19), encoded by PRR84218.1 or PRR86884.1.

Genes: CLJU_RS11990, CLJU_RS17045, CLJU_RS11895, CLJU_RS18905, CLJU_RS11890, CLJU_RS18485, CLJU_RS11880, CLJU_RS11885, CLJU_RS18515, CLJU_RS03520, CLJU_RS00465, CLJU_RS04615, CLJU_RS00470, CLJU_RS01885, CLJU_RS05680, CLJU_RS05700, CLJU_RS19260, CLJU_RS07905, CLJU_RS07900, CLJU_RS16355, PRR85745.1, PRR84218.1, PRR86884.1, PRR81373.1, PRR85376.1, PRR83338.1

Subsystem: Glycine, serine and threonine metabolism